Curated chemical-gene interactions, Comparative Toxicogenomics Database
Organism: Rattus norvegicus

The compound results in increased expression of mRNA:
- Abcb1a, Ahr, Cxcr1, Cyp26a1, Cyp2c12, Cyp3a9, Egr1, F7, Fas, Hgf, Igfbp1, Igfbp2, Il11, Il15, Itga4, Lepr, Mt1a, Prkca, Prkcz, Ren, Slc7a5, Src, Tnfsf10 (PMID 18047727)
- ABCB1, Abcc3, Ces2, Cyp2c12, Cyp2e1, Fmo5, Gsta3, Nqo1, Slc25a21 (PMID 18047722)

The compound results in decreased expression of mRNA:
- Abcc9, Adm, Cyp2c13, Cyp2c22, Cyp3a18, Cyp3a2, Cyp4a8, Enpp2, F11r, F3, Gstm1, Gstm2, Il7, Itga6, Mmp7, Mthfd2, Pparg, S1pr2, Tgfa, Tnf (PMID 18047727)
- Abcb9, Abcc8, Atp13a5, Cyp2c11, Inmt, Slc13a5, Slc16a4, Slc22a6, Slc22a8, Slc25a30, SULT1C1 (PMID 18047722)

The compound results in increased expression of protein:
- Kdr, Tp53 (PMID 12460743)

The compound results in increased phosphorylation of protein:
- H2ax (PMID 31289892)

Interactions in context:
- the compound results in increased phosphorylation of and results in increased activity of KDR protein (PMID 15384251)

Compound: riddelliine (MeSH C013672)
